MNXR101174: Lysophospholipase L2 (acyltransferase, 2-acyl-glycerophosphoethanolamine, n-C18:0)

Reaction: glycerophosphatidylethanolamine + H(+) + Acyl phosphatidylglycerol (n-C18:0) = 2-octadecanoyl-sn-glycero-3-phosphoethanolamine zwitterion + distearoyl phosphatidylglycerol
Mass and charge balanced.

The same reaction in each source database:
- BiGG LPLIPAL2ATE180 (Lysophospholipase L2 (acyltransferase, 2-acyl-glycerophosphoethanolamine, n-C18:0)): Acyl phosphatidylglycerol (n-C18:0) + Sn-Glycero-3-phosphoethanolamine = 2-Acyl-sn-glycero-3-phosphoethanolamine (n-C18:0) + Phosphatidylglycerol (dioctadecanoyl, n-C18:0)
